angelicae sinensis extract
Mus musculus, Comparative Toxicogenomics Database, MeSH C044613

Angelicae sinensis extract results in increased expression of protein:
- Hmox1, Nqo1, Ugt1a1 (PMID 23441843)

Angelicae sinensis extract results in increased expression of mRNA:
- Hmox1, Nqo1 (PMID 23441843)

Angelicae sinensis extract results in decreased methylation of promoter:
- Nfe2l2 (PMID 23441843)

Interactions in context:
- [angelicae sinensis extract co-treated with asarum oil analog] results in increased expression of ALPL mRNA (PMID 38139216)
- [angelicae sinensis extract co-treated with asarum oil analog] results in increased expression of ALPL protein (PMID 38139216)
- Lipopolysaccharides inhibits the reaction [[angelicae sinensis extract co-treated with asarum oil analog] results in increased expression of ALPL mRNA] (PMID 38139216)
- Lipopolysaccharides inhibits the reaction [[angelicae sinensis extract co-treated with asarum oil analog] results in increased expression of ALPL protein] (PMID 38139216)
- angelicae sinensis extract inhibits the reaction [endotoxin, Escherichia coli affects the localization of and results in increased secretion of HMGB1 protein] (PMID 16424112)
- angelicae sinensis extract inhibits the reaction [lipopolysaccharide, Escherichia coli O111 B4 affects the localization of and results in increased secretion of HMGB1 protein] (PMID 16424112)
- [angelicae sinensis extract co-treated with asarum oil analog] results in increased expression of RUNX2 mRNA (PMID 38139216)
- [angelicae sinensis extract co-treated with asarum oil analog] results in increased expression of RUNX2 protein (PMID 38139216)
- Lipopolysaccharides inhibits the reaction [[angelicae sinensis extract co-treated with asarum oil analog] results in increased expression of RUNX2 protein] (PMID 38139216)
- angelicae sinensis extract inhibits the reaction [endotoxin, Escherichia coli results in increased secretion of TNF protein] (PMID 16424112)
- angelicae sinensis extract inhibits the reaction [lipopolysaccharide, Escherichia coli O111 B4 results in increased secretion of TNF protein] (PMID 16424112)
